Type: protein
Organism: Homo sapiens

Targets:
[this protein] up-regulates Angiogenesis (phenotype) (indirect). PMID 19584257
[this protein] up-regulates ECM_disassembly (phenotype) (indirect). PMID 17318226
[this protein] down-regulates ECM (stimulus) (indirect). PMID 17318226
[this protein] up-regulates the activity of HBEGF by cleavage. PMID 20946474
[this protein] destabilizes COL1A1 by cleavage at Gly776. PMID 17318226
[this protein] destabilizes COL1A2 by cleavage at Gly775. PMID 17318226
[this protein] destabilizes COL2A1 by cleavage at Gly774, Gly906. PMID 17318226, PMID 8609233
[this protein] destabilizes COL3A1 by cleavage at Gly774. PMID 17318226

Regulator: MMP1
Identifier: P03956
Protein name: Interstitial collagenase